Curated chemical-gene interactions, Comparative Toxicogenomics Database
Organism: Drosophila melanogaster

Interactions in context:
- the compound promotes the reaction [MRP protein affects the transport of Leukotriene C4] (PMID 15373810)
- PARK gene mutant form results in decreased abundance of the compound (PMID 31926197)
- polydatin inhibits the reaction [PARK gene mutant form results in decreased abundance of the compound] (PMID 31926197)

Compound: Adenosine Triphosphate (MeSH D000255)
